IL-36 signaling pathway
New insights on IL‑36 in intestinal inflammation and colorectal cancer (Review). Minghui Li, et al. Exp Ther Med. 2023 Jun;25(6). PMC10189745, F1

IL-36 signaling pathway. Neutrophil-derived proteases process and activate IL-36 cytokines. Activated IL-36 agonists bind IL-36R and recruit IL-1RAcP, which then relies on MyD88 to trigger downstream inflammatory signaling. This process is inhibited by IL-36Ra and IL-38. IL, interleukin; IL-36Ra, IL-36 receptor antagonist; MAPK, mitogen-activated protein kinase; TIR, MyD88; TRAF6, IRAK, IKK, AP-1.

Possible Homo sapiens genes, matched automatically to the figure's text: IL36A, MYD88, TRAF6
